Source: MetaCyc pathway diagram

Processes:
1. (3S)-2,3-epoxy-2,3-dihydrosqualene => baruol
   catalysed by: baruol synthase

This is the pathway baruol biosynthesis

Identifier: PWY-6008
